Mrps18c (MGI:MGI:1915985)
Organism: Mus musculus
Type: Gene Ontology causal activity model

Other statements:
- Mrps18c (located in mitochondrion) [PMID 18614015]